Pathway: adenosylcobalamin biosynthesis
Organism: Thermosipho africanus (strain TCF52B)

Class: Cofactor biosynthesis

Sub-pathway: cob(II)yrinate a,c-diamide from sirohydrochlorin (anaerobic route)
Step 6 of 10: Cobalt-precorrin-5B C(1)-methyltransferase, gene cbiD (THA_1068), UniProt B7IHG0, EC 2.1.1.195
  Co-precorrin-5B + S-adenosyl-L-methionine = Co-precorrin-6A + S-adenosyl-L-homocysteine [RHEA:26285]
  Evidence for the pathway: by sequence model

Sub-pathway: adenosylcobalamin from cob(II)yrinate a,c-diamide
Step 7 of 7: Adenosylcobinamide-GDP ribazoletransferase, gene cobS (THA_1043), UniProt B7IHD7, EC 2.7.8.26
  alpha-ribazole + adenosylcob(III)inamide-GDP = adenosylcob(III)alamin + GMP + H(+) [RHEA:16049]
  alpha-ribazole 5'-phosphate + adenosylcob(III)inamide-GDP = adenosylcob(III)alamin 5'-phosphate + GMP + H(+) [RHEA:23560]
  Cofactors: Mg(2+)
  Location: Cell inner membrane; Multi-pass membrane protein
  Evidence for the pathway: by sequence model
